MNXR205027: reaction in the MetaNetX namespace

Reaction: L-histidine (MNXM1107769) + L-arginine (MNXM739527) + L-phenylalanine (MNXM741664) = Histidyl-Phenylalanyl-Arginine (MNXM1560622) + 2 H2O (WATER)
Mass and charge balanced.

The same reaction in each source database:
- VMH HISPHEARGr: 2 Water + Histidyl-Phenylalanyl-Arginine => L-arginine + L-histidine + L-phenylalanine
